# C1a-C1b:*-C8y:C5a-C1c; C5a-C1c:O5a+*-*+N1a:C1a+C6a-C1b+C6a
KEGG reaction class RC00355 (atom-type changes at the reaction centre, the different atoms and the matched atoms)

[Substrate-product pairs]
Pyruvate / L-Tryptophan
Pyruvate / L-Tyrosine

[Reactions]
L-Tryptophan + H2O <=> Indole + Pyruvate + Ammonia (R00673)
L-Tyrosine + H2O <=> Phenol + Pyruvate + Ammonia (R00728)

[Orthologs]
tryptophanase [EC:4.1.99.1] (K01667)
tyrosine phenol-lyase [EC:4.1.99.2] (K01668)
